MTRF1L (Homo sapiens): relations recorded in Comparative Toxicogenomics Database

MTRF1L is affected by (-)-epigallocatechin 3-gallate [PMID 22079256]; 2,3,7,8-tetrachlorodibenzodioxine [PMID 21570461, 22574217]; 5-aza-2'-deoxycytidine [PMID 19194470]; N(alpha)-methyl-L-tryptophan [PMID 31054353]; Resveratrol [PMID 23557933]; Vincristine [PMID 23649840]; acrylamide [PMID 32763439]; beauvericin [PMID 32407736]; bisphenol A [PMID 29275510]; copper(II) sulfate [PMID 19549813]; disodium selenite [PMID 18175754]; doxorubicin [PMID 29803840]; enniatin [PMID 32407736]; potassium chromate [PMID 22079256]; trichostatin A [PMID 28542535]; urethane [PMID 28818685]; valproic acid [PMID 29154799]; zebularine [PMID 19194470].